EC 2.4.2.56: kaempferol 3-O-xylosyltransferase (BRENDA)
Synonyms: F3XT, flavonol 3-O-xylosyltransferase, UDP-D-xylose:flavonol 3-O-xylosyltransferase

Ishikura, N.; Yang, Z. UDO-xylose:flavonol 3-O-xylosyltransferase from young leaves of Euonymus alatus f. ciliato-dentatus (1991), Z. Naturforsch. C, 46, 1003-1010.
Organisms: Euonymus alatus, Euonymus alatus Thunb. Siebold f. ciliatodentatus
Natural substrates and products: UDP-alpha-D-xylose + kaempferol -> UDP + kaempferol 3-O-beta-D-xyloside (3-O-xylosylation of flavonols) [Euonymus alatus, Euonymus alatus Thunb. Siebold f. ciliatodentatus]
Substrates and products: UDP-alpha-D-xylose + 3,3',4',7-tetrahydroxy-5'-methoxyflavone -> UDP + 3,3',4',7-tetrahydroxy-5'-methoxyflavone 3-O-beta-D-xyloside (20% of the activity compared to kaempferol) [Euonymus alatus, Euonymus alatus Thunb. Siebold f. ciliatodentatus]; UDP-alpha-D-xylose + 3,4',7-trihydroxyflavone -> UDP + 3,4',7-trihydroxyflavone 3-O-beta-D-xyloside (32% of the activity compared to kaempferol) [Euonymus alatus, Euonymus alatus Thunb. Siebold f. ciliatodentatus]; UDP-alpha-D-xylose + 3,5,7-trihydroxy-4'-methoxyflavone -> UDP + 3,5,7-trihydroxy-4'-methoxyflavone 3-O-beta-D-xyloside (45% of the activity compared to kaempferol) [Euonymus alatus, Euonymus alatus Thunb. Siebold f. ciliatodentatus]; UDP-alpha-D-xylose + 3-hydroxy-4',5,7-trimethoxyflavone -> UDP + 3-hydroxy-4',5,7-trimethoxyflavone 3-O-beta-D-xyloside (15% of the activity compared to kaempferol) [Euonymus alatus]; UDP-alpha-D-xylose + 4',5,7-trihydroxyflavan-3-ol -> UDP + 3-O-beta-D-xylopyranosyl-4',5,7-trihydroxyflavan-3-ol (25% of the activity compared to kaempferol) [Euonymus alatus]; UDP-alpha-D-xylose + fisetin -> UDP + fisetin 3-O-beta-D-xyloside (62% of the activity compared to kaempferol) [Euonymus alatus]; UDP-alpha-D-xylose + isorhamnetin -> UDP + isorhamnetin 3-O-beta-D-xyloside (85% of the activity compared to kaempferol) [Euonymus alatus]; UDP-alpha-D-xylose + kaempferol -> UDP + kaempferol 3-O-beta-D-xyloside (best substrate) [Euonymus alatus, Euonymus alatus Thunb. Siebold f. ciliatodentatus]; UDP-alpha-D-xylose + myricetin -> UDP + myricetin 3-O-beta-D-xyloside (48% of the activity compared to kaempferol) [Euonymus alatus]; UDP-alpha-D-xylose + quercetin -> UDP + quercetin 3-O-beta-D-xyloside (76% of the activity compared to kaempferol) [Euonymus alatus]; UDP-alpha-D-xylose + rhamnetin -> UDP + rhamnetin 3-O-beta-D-xyloside (67% of the activity compared to kaempferol) [Euonymus alatus]
Activators (+): 2-mercaptoethanol (strong stimulation even in the presence of Mg2+) [Euonymus alatus]
Inhibitors (-): Ca2+ (10 mM, 75% inhibition) [Euonymus alatus]; Co2+ (1 mM, 96% inhibition) [Euonymus alatus]; Cu2+ (1 mM, 99% inhibition) [Euonymus alatus]; iodoacetamide (1 mM, 44% inhibition) [Euonymus alatus]; Mg2+ (20 mM, 77% inhibition) [Euonymus alatus]; Mn2+ (10 mM, 98% inhibition) [Euonymus alatus]; Phenylmercuriacetate (1 mM, 98% inhibition) [Euonymus alatus]; Zn2+ (1 mM, 99% inhibition) [Euonymus alatus]
KM: 0.00083 mM for kaempferol (pH 7.5, 30°C) [Euonymus alatus]; 0.00119 mM for quercetin (pH 7.5, 30°C) [Euonymus alatus]; 0.025 mM for UDP-alpha-D-xylose (pH 7.5, 30°C, cosubstrate: kaempferol) [Euonymus alatus]
Source tissue: leaf (young) [Euonymus alatus]
Molecular weight: 48000 Da (gel filtration) [Euonymus alatus]
pH optimum: 7 (Tris-HCl buffer) [Euonymus alatus]; 7.5 (imidazole-HCl buffer) [Euonymus alatus]
pI: 6.1 (isoelectric focusing) [Euonymus alatus]
Storage: -20°C, 20 mM Tris-HCl buffer, pH 7.5, 14 mM 2-mercaptoethanol and 10% glycerol, 11% loss of activity after 2 days, 55% loss after 8 days, 84% loss after 40 days [Euonymus alatus]
Purification: partial [Euonymus alatus]
Names used: F3XT [Euonymus alatus]; flavonol 3-O-xylosyltransferase [Euonymus alatus]; UDP-D-xylose:flavonol 3-O-xylosyltransferase [Euonymus alatus]